Targeting HGF/c-MET signaling to regulate the tumor microenvironment: Implications for counteracting tumor immune evasion
Targeting HGF/c-MET signaling to regulate the tumor microenvironment: Implications for counteracting tumor immune evasion. Yang Xia, et al. Cell Commun Signal. 2025;23(NA). PMC11762533, F3

Effects of aberrant activation of HGF/c-MET signaling pathway on immune cells: firstly, HGF/c-MET signaling pathway can promote the increase of glycolysis-mediated lactate secretion in tumor cells, which in turn inhibits the proliferation and cytotoxic effects of CTL. Second, the abnormally activated HGF/c-MET signaling pathway was able to lead to the up-regulation of PD-L1 expression in tumor cells, which inhibited T-cell activation and led to T-cell depletion by binding to PD-1. Third, the HGF/c-MET signaling pathway was able to activate STAT3 phosphorylation in MDSCs and upregulate ROS expression, thereby suppressing T cell immune response. In addition, MDSCs can competitively deplete cysteine in the body environment, and upregulate the activity of iNOS and Arg-1 thereby depleting L-arginine and blocking T-cell production. Finally, the HGF/c-MET signaling pathway promotes MDSC recruitment and expansion, and MDSCs can secrete TGF-β to promote the proliferation of Tregs and IL-10 and IFN-γ to induce the immunosuppressive function of Tregs. This figure was created using Figdraw

Candidate Homo sapiens genes, from OCR of the figure and alias matching: UPF1, HGF, ARG1, STAT3
